Organism: Enterobacter sp. (strain 638)

Sub-pathway: glycerone phosphate from L-rhamnose
Step 1 of 3: L-rhamnose isomerase, gene rhaA (Ent638_4068), UniProt A4WG93, EC 5.3.1.14
  L-rhamnopyranose = L-rhamnulose [RHEA:23160]
  Cofactors: Mn(2+)
  Location: Cytoplasm
  Function: Catalyzes the interconversion of L-rhamnose and L-rhamnulose.
  Evidence for the pathway: by sequence model
Step 2 of 3: Rhamnulokinase, gene rhaB (Ent638_4067), UniProt A4WG92, EC 2.7.1.5
  L-rhamnulose + ATP = L-rhamnulose 1-phosphate + ADP + H(+) [RHEA:20117]
  Cofactors: Mg(2+)
  Evidence for the pathway: by sequence model
Step 3 of 3: Rhamnulose-1-phosphate aldolase, gene rhaD (Ent638_4069), UniProt A4WG94, EC 4.1.2.19
  L-rhamnulose 1-phosphate = (S)-lactaldehyde + dihydroxyacetone phosphate [RHEA:19689]
  Cofactors: Zn(2+)
  Location: Cytoplasm
  Function: Catalyzes the reversible cleavage of L-rhamnulose-1-phosphate to dihydroxyacetone phosphate (DHAP) and L-lactaldehyde.
  Evidence for the pathway: by sequence model

Pathway: L-rhamnose degradation (carbohydrate degradation) in Enterobacter sp. (strain 638).
